VRK1 (Homo sapiens): relations recorded in HumanCyc
The pairs below are inferred automatically from reactions and complexes. Any citations are for those, not for the pair itself.

VRK1 catalyses a step that follows the step catalysed by OGA [PMID 11788610].